MNXR188647: Phosphatidylglycerolphosphate synthase (18:1(9Z)/16:0)

Reaction: CMP (MNXM1103302) + Phosphatidylglycerophosphate (1-(9Z)-octadecenoyl,2-hexadecanoyl, 18:1(9Z)/16:0) (MNXM146611) = CDP-1-(11Z)-octadecenoyl,2-hexadecanoyl-sn-glycerol (MNXM146536) + sn-glycerol 3-phosphate (MNXM66)
Not balanced or not checked.
Compounds:
- CMP (MNXM1103302; chebi:60377), C9H12N3O8P, charge -2, SMILES NC1=NC(=O)N([C@@H]2O[C@H](COP(=O)([O-])[O-])[C@@H](O)[C@H]2O)C=C1
- Phosphatidylglycerophosphate (1-(9Z)-octadecenoyl,2-hexadecanoyl, 18:1(9Z)/16:0) (MNXM146611; biggM:pgp1819Z160)
- CDP-1-(11Z)-octadecenoyl,2-hexadecanoyl-sn-glycerol (MNXM146536; biggM:cdp12dgr1819Z160)
- sn-glycerol 3-phosphate (MNXM66; chebi:57597), C3H7O6P, charge -2, SMILES O=P([O-])([O-])OC[C@H](O)CO

The same reaction in each source database:
- BiGG PGPS1819Z160 (Phosphatidylglycerolphosphate synthase (18:1(9Z)/16:0)): CMP C9H12N3O8P + Phosphatidylglycerophosphate (1-(9Z)-octadecenoyl,2-hexadecanoyl, 18:1(9Z)/16:0) = Glycerol 3-phosphate + CDP-1-(11Z)-octadecenoyl,2-hexadecanoyl-sn-glycerol
- BiGG PGPS1819Z160h (Phosphatidylglycerolphosphate synthase (18:1(9Z)/16:0), chloroplast): CMP C9H12N3O8P + Phosphatidylglycerophosphate (1-(9Z)-octadecenoyl,2-hexadecanoyl, 18:1(9Z)/16:0) = CDP-1-(11Z)-octadecenoyl,2-hexadecanoyl-sn-glycerol + Glycerol 3-phosphate
- BiGG PGPS_OLE_PALM (Phosphatidylglycerol phosphate synthetase (18:1(9Z)/16:0)): CMP C9H12N3O8P + H+ + Phosphatidylglycerophosphate (1-(9Z)-octadecenoyl,2-hexadecanoyl, 18:1(9Z)/16:0) = Glycerol 3-phosphate + CDP-1-(11Z)-octadecenoyl,2-hexadecanoyl-sn-glycerol
- BiGG PGPS_OLE_PALM_h (Phosphatidylglycerol phosphate synthetase (18:1(9Z)/16:0) chloroplast): CMP C9H12N3O8P + H+ + Phosphatidylglycerophosphate (1-(9Z)-octadecenoyl,2-hexadecanoyl, 18:1(9Z)/16:0) = CDP-1-(11Z)-octadecenoyl,2-hexadecanoyl-sn-glycerol + Glycerol 3-phosphate
- ModelSEED rxn35179 (phosphatidylglycerolphosphate synthase (18:1(9Z)/16:0); R_PGPS1819Z160): Glycerol-3-phosphate + CDP-1-(11Z)-octadecenoyl,2-hexadecanoyl-sn-glycerol = CMP + Phosphatidylglycerophosphate (1-(9Z)-octadecenoyl,2-hexadecanoyl, 18:1(9Z)/16:0)
- ModelSEED rxn35180 (phosphatidylglycerolphosphate synthase (18:1(9Z)/16:0), chloroplast; R_PGPS1819Z160h; phosphatidylglycerolphosphate synthase (18:1(9Z)/16:0)): Glycerol-3-phosphate + CDP-1-(11Z)-octadecenoyl,2-hexadecanoyl-sn-glycerol = CMP + Phosphatidylglycerophosphate (1-(9Z)-octadecenoyl,2-hexadecanoyl, 18:1(9Z)/16:0)
